Pathway figure: Potential synthetic lethal strategy with PARP inhibitors: perspective on ‘Inactivation of the tumor suppressor p53 by long noncoding RNA RMRP’
Paper: A potential synthetic lethal strategy with PARP inhibitors: perspective on ‘Inactivation of the tumor suppressor p53 by long noncoding RNA RMRP’. Qian Hao, et al. J Mol Cell Biol. 2021 Sep;13(9):690-692. PMC8648391, F1
Automatic matches of the figure's words to Homo sapiens gene names (unchecked): RMRP, SNRPA1, MDM2

Caption: The role of the C/EBPβ‒RMRP‒SNRPA1‒p53 signaling pathway in tumor response to PARP inhibition. PARP inhibitors (PARPi) lead to the increase of RMRP expression by the transcription factor C/EBPβ. RMRP then interacts with and retains SNRPA1 in the nucleus to prevent the lysosomal degradation of the latter via the chaperone-mediated autophagy pathway. The nuclear SNRPA1 binds to p53 and promotes MDM2-mediated p53 ubiquitination and degradation, which compromises PARPi-triggered p53 activation, resulting in the protective upregulation of cell cycle and DNA repair genes (left panel). Targeting RMRP prompts the nuclear export and lysosomal degradation of SNRPA1. In the absence of SNRPA1, p53 can be fully activated by PARPi, thus eliminating cancer cells by inducing apoptosis or ferroptosis (right panel) (created with BioRender.com).
